Pathway figure: TXA2 mediates iron overload cardiomyopathy through TNFA associated calcineurin-NFAT signaling pathway
Paper: Prooxidant Mechanisms in Iron Overload Cardiomyopathy. Ching-Feng Cheng, et al. Biomed Res Int. 2013;2013:740573. PMC3852805, F1
Text mining of the figure suggests these Homo sapiens genes: NFATC4, NFATC2, TNF, NFATC3, NFATC1, CA2, NFAT5

Caption: TXA2 mediates iron overload cardiomyopathy through TNF-α associated calcineurin-NFAT signaling pathway. The schematic diagram depicted that iron loading can activate TXA2 and induces TNF-α production in which can be inhibited by NFAT-SiRNA, calcineurin inhibitor (CsA), or calcium chelator (BAPTA). Addition of TXA2 agonist, U46619, can facilitate nuclear translocation of NFAT, thus increase proinflammatory marker TNF-α expression. These findings demonstrate a novel molecular mechanism of TXA2 in mediating iron overdosed cardiomyopathy and the involvement of calcineurin-NFAT signaling cascades in cardiac chronic inflammation.
